ARID3C is a transcription factor involved in macrophage differentiation. (Human)
Organism: Homo sapiens
Type: Gene Ontology causal activity model
Gene products: ARID3C, JUNB, NPM1, STAT1, STAT3

Activities:
1. molecular adaptor activity, enabled by NPM1 [direct assay: PMID 38231884]
   input: ARID3C [PMID 38231884]
   occurs in: nucleus (part of monocyte) [PMID 38231884]
   part of: protein import into nucleus (part of macrophage differentiation) [PMID 38231884]
   directly positively regulates (+) step 2 (ARID3C DNA-binding transcription factor activity, RNA polymerase II-specific) [direct assay: PMID 38231884]

2. DNA-binding transcription factor activity, RNA polymerase II-specific, enabled by ARID3C [direct assay: PMID 38231884]
   input: STAT3 [PMID 38231884]; STAT1 [PMID 38231884]; JUNB [PMID 38231884]
   occurs in: nucleus (part of monocyte) [PMID 38231884]
   part of: macrophage differentiation [PMID 38231884]